MNXR202899: reaction in the MetaNetX namespace

Reaction: UDP + H(+) + isovitexin = UDP-alpha-D-glucose + apigenin
Mass and charge balanced.
Compounds:
- UDP (MNXM1102128; chebi:58223), C9H11N2O12P2, charge -3, SMILES O=C1C=CN([C@@H]2O[C@H](COP(=O)([O-])OP(=O)([O-])[O-])[C@@H](O)[C@H]2O)C(=O)N1
- H(+) (MNXM1; mnx:PROTON), H, charge 1, SMILES [H+]
- isovitexin (MNXM732874; chebi:58447), C21H19O10, charge -1, SMILES O=C1C=C(C2=CC=C(O)C=C2)OC2=C1C(O)=C([C@@H]1O[C@H](CO)[C@@H](O)[C@H](O)[C@H]1O)C([O-])=C2
- UDP-alpha-D-glucose (MNXM1364019; chebi:58885), C15H22N2O17P2, charge -2, SMILES O=C1C=CN([C@@H]2O[C@H](COP(=O)([O-])OP(=O)([O-])O[C@H]3O[C@H](CO)[C@@H](O)[C@H](O)[C@H]3O)[C@@H](O)[C@H]2O)C(=O)N1
- apigenin (MNXM879; chebi:58470), C15H9O5, charge -1, SMILES O=C1C=C(C2=CC=C(O)C=C2)OC2=C1C(O)=CC([O-])=C2
EC numbers: 2.4.1.M79

The same reaction in each source database:
- MetaCyc RXN-22904: UDP-alpha-D-glucose + apigenin => isovitexin + UDP + H+
- Rhea 78787: apigenin + UDP-alpha-D-glucose = isovitexin + UDP + H(+)
